Selenate degradation pathway (EAWAG Biocatalysis/Biodegradation Database)

Selenium is naturally found in fossil fuels, shales, alkaline soils and as a constituent in over 40 minerals (i.e. ferroselite, challomenite, schmeiderite). Extensive deaths and deformities in waterfowl and other wildlife are attributed to micromolar concentrations of selenium at the Kesterton reservoir. The soluble oxyanions selenate (Se(VI)) and selenite (Se(IV)) are the primary forms of selenium in oxic environments. Se(VI) does not readily undergo chemical reduction under physiological conditions of pH and temperature.
The toxicity of selenium involves the substitution of selenium for sulfur in thiol-containing proteins. In animals, selenium toxicity is conferred primarily by ingestion of food that is rich in seleniferous compounds (e.g. selenomethionine). Selenium poisoning can result in conditions known as alkali disease and the blind staggers. Plants and microbes can incorporate inorganic selenium oxyanions into their tissues by assimilatory reduction to the level of selenide, followed by their assembly into proteins.
At present, only the selenate reductase of Thauera selenatis has been well-characterized. This enzyme is a periplasmic, trimeric enzyme that is very substrate specific and contains molybdenum. It reduces four molecules of selenate to four molecules of selinite (Stolz and Oremland, 1999).
Selenate respiring bacteria have been shown to occur in a wide range of environments and not confined to any specific genus. The full impact of their activities on the biogeochemical cycling of selenium is only now being realized. Furthermore, these organisms, and perhaps the enzymes themselves, may be useful in the bioremediation of selenium-contaminated environments.
Organisms known to start this pathway: Bacillus arseniciselenatis E-1H; Sulfurospirillum barnesii SES-3.

Reactions in order from the starting compound:
1. Selenate ([O-][Se]([O-])(=O)=O) + H+ + CH3COO- => Selenite ([O-][Se]([O-])=O) + 2H2O + 2CO2; catalysed by selenate reductase (EC 1.97.-.-); reference: Stolz JF, Oremland RS. FEMS Microbiol Rev (1999) 23(5): 615-27.
2. Selenate ([O-][Se]([O-])(=O)=O) + CH3CHOHCOO- => Selenite ([O-][Se]([O-])=O) + CH3COO- + HCO2- + H+; catalysed by membrane-bound selenate reductase (EC 1.97.-.-); reference: Stolz JF, Oremland RS. FEMS Microbiol Rev (1999) 23(5): 615-27.
3. Selenite ([O-][Se]([O-])=O) + 4GSH => Selenodiglutathione + GSSG + 3OH- + H+; catalysed by no enzyme named; reference: Ogasawara Y, Lacourciere G, Stadtman TC. Proc Natl Acad Sci U S A (2001) 98(17): 9494-8.
4. Selenodiglutathione + GS- => Glutathionyl selenide anion (N[C@@H](CCC(=O)N[C@@H](CS[Se-])C(=O)NCC([O-])=O)C([O-])=O) + GSSG; catalysed by no enzyme named; reference: Ogasawara Y, Lacourciere G, Stadtman TC. Proc Natl Acad Sci U S A (2001) 98(17): 9494-8.
5. Glutathionyl selenide anion (N[C@@H](CCC(=O)N[C@@H](CS[Se-])C(=O)NCC([O-])=O)C([O-])=O) + GSH => Hydrogen Selenide ([SeH-]) + GSSG; catalysed by no enzyme named; reference: Ogasawara Y, Lacourciere G, Stadtman TC. Proc Natl Acad Sci U S A (2001) 98(17): 9494-8.
6. Hydrogen Selenide ([SeH-]) + ATP + H2O => Selenophosphate + AMP + Pi; catalysed by selenophosphate synthetase (EC 2.7.9.3); reference: Ogasawara Y, Lacourciere G, Stadtman TC. Proc Natl Acad Sci U S A (2001) 98(17): 9494-8.

Text map:
           Selenate              Selenate
       Thauera selenatis     Sulfurospirillum barnesii SES-3
                \            Bacillus arseniciselenatis E-1H
                 \                /
         selenate \              / membrane-bound
         reductase \            / selenate reductase
                    \          /
                     \        /
                      \      /
                      Selenite
                         |
                         |
                         | spontaneous
                         |
                         |
                         v
                Selenodiglutathione
                         |
                         |
                         | spontaneous
                         |
                         |
                         v
            Glutathionyl selenide anion
                         |
                         |
                         | spontaneous
                         |
                         |
                         v
                 Hydrogen Selenide
                         |
                         |
                         | selenophosphate synthetase
                         |
                         |
                         v
                  Selenophosphate
                         |
                         |
                         |
                         |
                         |
                         v
                   Intermediary
                    Metabolism
                      (KEGG)